MNXR203488: nocardicin C N-oxygenase

Reaction: 4 oxidized [2Fe-2S]-[ferredoxin] + nocardicin A + 3 H2O = 4 reduced [2Fe-2S]-[ferredoxin] + nocardicin C + 2 O2
Not balanced or not checked.
Compounds:
- oxidized [2Fe-2S]-[ferredoxin] (MNXM1089881; rheaG:10000)
- nocardicin A (MNXM736791; chebi:77658), C23H22N4O9, charge -2, SMILES [NH3+][C@H](CCOC1=CC=C(/C(=N/[O-])C(=O)N[C@H]2CN([C@@H](C(=O)[O-])C3=CC=C(O)C=C3)C2=O)C=C1)C(=O)[O-]
- H2O (WATER; mnx:WATER), H2O, charge 0, SMILES [H]O[H]
- reduced [2Fe-2S]-[ferredoxin] (MNXM1089882; rheaG:10001)
- nocardicin C (MNXM64823; chebi:131948), C23H26N4O8, charge 0, SMILES [NH3+][C@@H](C(=O)N[C@H]1CN([C@@H](C(=O)[O-])C2=CC=C(O)C=C2)C1=O)C1=CC=C(OCC[C@@H]([NH3+])C(=O)[O-])C=C1
- O2 (MNXM735438; chebi:15379), O2, charge 0, SMILES O=O
EC numbers: 1.14.15.43 (nocardicin C N-oxygenase)

The same reaction in each source database:
- Rhea 82031: nocardicin C + 4 reduced [2Fe-2S]-[ferredoxin] + 2 O2 + 2 H(+) = nocardicin A + 4 oxidized [2Fe-2S]-[ferredoxin] + 3 H2O
